pathway: Purine metabolism

ModelSEED model template for core metabolism, version 6. Each reaction is followed by the functional roles that bring it into a model.

ATP + AMP + H+ <=> 2 ADP (rxn00097; conditional)
  requires: Adenylate kinase (EC 2.7.4.3)
ADP + Phosphoenolpyruvate + H+ => ATP + Pyruvate (rxn00148; conditional)
  requires: Pyruvate kinase (EC 2.7.1.40)
ATP + Sulfate => PPi + APS (rxn00379; conditional)
  requires: Sulfate adenylyltransferase, dissimilatory-type (EC 2.7.7.4) AND sulfate adenylyltransferase (EC 2.7.7.4) AND Sulfate adenylyltransferase subunit 2 (EC 2.7.7.4) AND Sulfate adenylyltransferase subunit 1 (EC 2.7.7.4)
ATP + ribose-5-phosphate <=> AMP + H+ + PRPP (rxn00770; conditional)
  requires: Ribose-phosphate pyrophosphokinase (EC 2.7.6.1) OR (Ribose-phosphate pyrophosphokinase, possible alternative form 2 AND Ribose-phosphate pyrophosphokinase, possible alternative form 3 AND Ribose-phosphate pyrophosphokinase, possible alternative form)